probable major facilitator superfamily (MFS) transporter probable MFS transporter (PA4887)

Organism: Pseudomonas aeruginosa PAO1
Location: Cytoplasmic Membrane
General function: transmembrane transport
Specific function: transmembrane transporter activity